# phenoxybenzamine
Type: synthetic organic, approved drug

Targets:
- α1D-adrenoceptor [ADRA1D] (antagonist; pKi 8.4; human; non-competitive antagonist; PMID 32608144)
- α2B-adrenoceptor [ADRA2B] (antagonist; pKi 8.5; human; PMID 1834671)
- α2B-adrenoceptor [ADRA2B] (antagonist; pKi 6.4; human; PMID 35224877)